MNXR193150: 3-oxo-5alpha-steroid 4-dehydrogenase (acceptor)

Reaction: 5alpha-androst-1-ene-3,17-dione + Acceptor = androsta-1,4-diene-3,17-dione + a reduced two electron carrier
Not balanced or not checked.
Compounds:
- 5alpha-androst-1-ene-3,17-dione (MNXM162638; chebi:133930), C19H26O2, charge 0, SMILES C[C@]12C=CC(=O)C[C@@H]1CC[C@@H]1[C@@H]2CC[C@]2(C)C(=O)CC[C@@H]12
- Acceptor (MNXM8975; keggC:C00028)
- androsta-1,4-diene-3,17-dione (MNXM3538; chebi:40799), C19H24O2, charge 0, SMILES C[C@]12C=CC(=O)C=C1CC[C@@H]1[C@@H]2CC[C@]2(C)C(=O)CC[C@@H]12
- a reduced two electron carrier (MNXM36; metacycM:Donor-H2), H4*, charge 0, SMILES [H][*]([H])([H])[H]
EC numbers: 1.3.99.5 (3-oxo-5alpha-steroid 4-dehydrogenase (acceptor))

The same reaction in each source database:
- MetaCyc RXN-21463: androsta-1-ene-3,17-dione + an oxidized electron carrier <= androsta-1,4-diene-3,17-dione + a reduced two electron carrier
